MNXR166207: reaction in the MetaNetX namespace

Reaction: pyruvate + NH4(+) + an alkyl thiol = an S-alkyl-L-cysteine + H2O
Not balanced or not checked.
Compounds:
- pyruvate (MNXM23; chebi:15361), C3H3O3, charge -1, SMILES CC(=O)C(=O)[O-]
- NH4(+) (MNXM729302; chebi:28938), H4N, charge 1, SMILES [H][N+]([H])([H])[H]
- an alkyl thiol (MNXM96537; chebi:47908), H4S*, charge 0, SMILES [H]S[*]([H])([H])[H]
- an S-alkyl-L-cysteine (MNXM726960; chebi:82710), C3H6NO2S*, charge 0, SMILES [*]SC[C@H]([NH3+])C(=O)[O-]
- H2O (WATER; mnx:WATER), H2O, charge 0, SMILES [H]O[H]

The same reaction in each source database:
- Rhea 22424: an S-alkyl-L-cysteine + H2O = an alkyl thiol + pyruvate + NH4(+)
